Oxycodone
KEGG compound C08018

## Properties
- Formula: C18H21NO4
- Exact mass: 315.1471
- Mol weight: 315.36

## Comment
- Same as: D05312

## Cross-references
- CAS: 76-42-6
- PubChem: 10218
- ChEBI: 7852
- PDB-CCD: OOX[PDBj]
- J-GLOBAL: J9.316E
